Organism: Saccharomyces cerevisiae S288C
Source: Gene Ontology annotations (SGD)

Targets (2):
- PHO4 (S000001930), phosphate-sensing transcription factor PHO4: target of cyclin-dependent protein serine/threonine kinase regulator activity, mutant phenotype, PMID 9593297
- PHO85 (S000005952), cyclin-dependent serine/threonine-protein kinase PHO85: target of cyclin-dependent protein serine/threonine kinase regulator activity, mutant phenotype, PMID 9593297

Protein: PCL9
Regulator gene: S000002338, Pcl9p
